# Centanafadine (USAN/INN)
KEGG drug D10697

Properties:
  Formula: C15H15N
  Exact mass: 209.1204
  Mol weight: 209.29

Efficacy:
  Noradrenalin and dopamine reuptake inhibitor

Targets:
  SLC6A2 (NAT1)
  SLC6A3 (DAT1)
  SLC6A4 (HTT)

Pathways of the targets:
  Synaptic vesicle cycle (hsa04721)
  Serotonergic synapse (hsa04726)
  Dopaminergic synapse (hsa04728)

Class:
  Neuropsychiatric agent
  DG03059  Noradrenalin and dopamine reuptake inhibitor (NDRI)

Classification:
  Drug groups > Neuropsychiatric agent > DG03059  Noradrenalin and dopamine reuptake inhibitor (NDRI) > DG01858  Centanafadine
  Target-based classification of drugs > Transporters > Solute carrier family > SLC6 > SLC6A2 (NAT1)
  Target-based classification of drugs > Transporters > Solute carrier family > SLC6 > SLC6A3 (DAT1)
  Target-based classification of drugs > Transporters > Solute carrier family > SLC6 > SLC6A4 (HTT)

Comment:
  Treatment of attention deficit hyperactivity disorder (ADHD)
  Chemical structure group: DG01858

Cross-references:
  CAS: 924012-43-1
  PubChem: 254741658
